MNXR201203: L-aspartate N-monooxygenase (nitrosuccinate-forming)

Reaction: (2S)-2-nitrosobutanedioate (MNXM1373032) + H(+) (MNXM1) + O2 (MNXM735438) + NADPH (MNXM738702) = 2-nitrobutanedioate (MNXM1373033) + NADP(+) (MNXM5) + H2O (WATER)
Mass and charge balanced.
Compounds:
- (2S)-2-nitrosobutanedioate (MNXM1373032; chebi:180681), C4H3NO5, charge -2, SMILES O=N[C@@H](CC(=O)[O-])C(=O)[O-]
- H(+) (MNXM1; mnx:PROTON), H, charge 1, SMILES [H+]
- O2 (MNXM735438; chebi:15379), O2, charge 0, SMILES O=O
- NADPH (MNXM738702; chebi:57783), C21H26N7O17P3, charge -4, SMILES NC(=O)C1=CN([C@@H]2O[C@H](COP(=O)([O-])OP(=O)([O-])OC[C@H]3O[C@@H](N4C=NC5=C4N=CN=C5N)[C@H](OP(=O)([O-])[O-])[C@@H]3O)[C@@H](O)[C@H]2O)C=CC1
- 2-nitrobutanedioate (MNXM1373033; chebi:180682), C4H3NO6, charge -2, SMILES O=C([O-])C[C@@H](C(=O)[O-])[N+](=O)[O-]
- NADP(+) (MNXM5; chebi:58349), C21H25N7O17P3, charge -3, SMILES NC(=O)C1=CC=C[N+]([C@@H]2O[C@H](COP(=O)([O-])OP(=O)([O-])OC[C@H]3O[C@@H](N4C=NC5=C4N=CN=C5N)[C@H](OP(=O)([O-])[O-])[C@@H]3O)[C@@H](O)[C@H]2O)=C1
- H2O (WATER; mnx:WATER), H2O, charge 0, SMILES [H]O[H]
EC numbers: 1.14.13.248 (L-aspartate N-monooxygenase (nitrosuccinate-forming))

The same reaction in each source database:
- KEGG R12911: (2S)-2-Nitrosobutanedioate + NADPH + H+ + Oxygen <=> (2S)-2-Nitrobutanedioate + NADP+ + H2O
- MetaCyc RXN-22532: (2S)-2-nitrosobutanedioate + dioxygen + NADPH + H+ => 2-nitrobutanedioate + NADP+ + H2O
- Rhea 69040: (2S)-2-nitrosobutanedioate + NADPH + O2 + H(+) = 2-nitrobutanedioate + NADP(+) + H2O
